Mitochondrial pathway: Transcription
Species: Homo sapiens
Database: MitoCarta3.0 (Rath et al. 2021, PMID:33174596)
Parent terms: is a mtRNA metabolism

Members (8):
- TFAM (transcription factor A, mitochondrial): (matrix)
- MRPL12 (mitochondrial ribosomal protein L12): (matrix)
- TEFM (transcription elongation factor, mitochondrial): (matrix)
- TOP1MT (DNA topoisomerase I mitochondrial): (matrix)
- MTERF1 (mitochondrial transcription termination factor 1): (matrix)
- MTRES1 (mitochondrial transcription rescue factor 1): (matrix)
- TFB2M (transcription factor B2, mitochondrial): (matrix)
- POLRMT (RNA polymerase mitochondrial): (matrix)
